Pathway figure: Apoptosis and p53 signaling pathway in the control compared to adipocytes, chondrocytes, neural-like cells and osteoblasts
Paper: Apoptosis Related Human Wharton’s Jelly-Derived Stem Cells Differentiation into Osteoblasts, Chondrocytes, Adipocytes and Neural-like Cells—Complete Transcriptomic Assays. Katarzyna Stefańska, et al. Int J Mol Sci. 2023 Jun;24(12). PMC10297881, F12
Automatic matches of the figure's words to Homo sapiens gene names (unchecked): DAB2IP, CCNB2, PIK3R3, TUBA1B, THBS1, TUBA1C, MAP3K14, CCND1, ITPR1, SPTA1, PIK3R1, BIRC3, IGF1, CHEK1, CCNG2, BCL2L11, CTSK, GTSE1, BCL2A1, PIK3CD, CCNB1, TNFRSF10A, CDK1, BID, SESN2, CTSD, EIF2AK3, LMNB1, TUBA4A, SIAH1, CTSS, FOS, NGF, CCNE2, SERPINE1, CDK6, RRM2, ACTB, TUBA1A, CFLAR, TNF

Caption: Apoptosis and p53 signaling pathway in the control compared to adipocytes, chondrocytes, neural-like cells and osteoblasts. Changes in the expression profile of genes involved in the pathway are marked in green for statistically significant upregulation and red for statistically significant downregulation. The beige color indicates the enriched term. The size of the bubble corresponds to the number of genes involved in a particular GO term
